EC 1.5.1.10: saccharopine dehydrogenase (NADP+, L-glutamate-forming) (BRENDA) (part 1 of 2)
Synonyms: aminoadipate semialdehyde-glutamate reductase, aminoadipic semialdehyde-glutamate reductase, aminoadipic semialdehyde-glutamic reductase, dehydrogenase, saccharopine (nicotinamide adenine dinucleotide phosphate, glutamate-forming), epsilon-N-(L-glutaryl-2)-L-lysine:NAD+(P) oxidoreductase (L-2-aminoadipate-semialdehyde forming), saccharopine dehydrogenase, saccharopine dehydrogenase (L-glutamate forming), saccharopine reductase, SR1
BRENDA pathways: lysine metabolism
KEGG pathways: Biosynthesis of secondary metabolites; Lysine biosynthesis; Lysine degradation
MetaCyc pathways: L-lysine biosynthesis IV

Protein in Saccharomyces cerevisiae: baker's yeast [Broquist 1971, Jones 1966, Storts 1987]; studied in [Andi 2006, Vashishtha 2008, Vashishtha 2009]; LYS9 (P38999) [Vashishtha 2015]
Reaction and mechanism in Saccharomyces cerevisiae: N6-(L-1,3-dicarboxypropyl)-L-lysine + NADP+ + H2O = L-glutamate + (S)-2-amino-6-oxohexanoate + NADPH + H+ (ordered kinetic mechanism, the reduced dinucleotide substrate binds to enzyme first followed by L-alpha-aminoadipate-delta-semialdehyde, which adds in rapid equilibrium prior to L-glutamate, saccharopine is released prior to NADP+, primary deuterium kinetic isotope effects and solvent deuterium kinetic isotope effects, overview. A conformational change to open the site and release products (in the direction of saccharopine formation) is the rate limiting step. Two groups are involved in the acid-base chemistry of the reaction. An enzyme group with a pKa of 5.6 accepts a proton from the alpha-amine of glutamate to generate the neutral amine that can act as a nucleophile. The alpha-amine of glutamate attacks the carbonyl of the semialdehyde to generate the carbinolamine, which is protonated by a second enzyme group with a pKa of about 7.8-8.0. Ionizable residues that might play a role in the acid-base mechanism of the enzyme are D126, C154 and/or Y99) [Vashishtha 2015]
Natural substrates and products in Saccharomyces cerevisiae: 2-aminoadipate 6-semialdehyde + L-glutamate + NADPH -> N6-(L-1,3-dicarboxypropyl)-L-lysine + NADP+ + H2O (lysine biosynthesis) [Jones 1966, Storts 1987]; N6-(L-1,3-dicarboxypropyl)-L-lysine + NADP+ + H2O <=> L-glutamate + (S)-2-amino-6-oxohexanoate + NADPH + H+ [Vashishtha 2015]
Substrates and products in Saccharomyces cerevisiae: 2-aminoadipate 6-semialdehyde + L-glutamate + NADPH <=> N6-(L-1,3-dicarboxypropyl)-L-lysine + NADP+ + H2O (product: N6-(L-1,3-dicarboxypropyl)-L-lysine is identical with saccharopine) [Broquist 1971, Jones 1966, Storts 1987]; N6-(L-1,3-dicarboxypropyl)-L-lysine + NAD+ + H2O <=> L-glutamate + (S)-2-amino-6-oxohexanoate + NADH + H+ [Storts 1987]; 2-aminoadipate 6-semialdehyde + L-glutamate + NADPH + H+ <=> N6-(L-1,3-dicarboxypropyl)-L-lysine + NADP+ + H2O [Vashishtha 2008]; N6-(L-1,3-dicarboxypropyl)-L-lysine + NADP+ + H2O -> L-glutamate + 2-aminoadipate 6-semialdehyde + NADPH + H+ [Vashishtha 2009]
Cofactors in Saccharomyces cerevisiae: NAD+ (NAD+ and NADP+ equally effective in 2-aminoadipate 6-semialdehyde formation) [Broquist 1971]; NADH (NADPH far more effective than NADH in saccaropine formation) [Broquist 1971]; NADP+ (NAD+ and NADP+ equally effective in 2-aminoadipate 6-semialdehyde formation) [Broquist 1971]; NADPH (far more effective than NADH in saccharopine formation) [Broquist 1971]; NADPH [Vashishtha 2008, Vashishtha 2015]; NADP+ [Vashishtha 2009, Vashishtha 2015]
Inhibitors (-) in Saccharomyces cerevisiae: p-hydroxymercuribenzoate [Broquist 1971]; 1,10-phenanthroline [Storts 1987]; 2,2'-bipyridine [Storts 1987]; HgCl2 [Storts 1987]; not: carbonyl reagents [Storts 1987]; 2-amino-6-heptenoic acid (competitive inhibition versus L-alpha-aminoadipate-delta-semialdehyde, uncompetitive inhibition versus NADPH, and noncompetitive inhibitition versus L-glutamate) [Vashishtha 2008]; 2-oxoglutarate (competitive inhibition versus L-glutamate and uncompetitive inhibition versus L-alpha-aminoadipate-delta-semialdehyde and NADPH; competitive inhibition versus saccharopine and uncompetitive inhibition versus NADP+) [Vashishtha 2008]; alpha-AASA (shows noncompetitive inhibition versus saccharopine and uncompetitive inhibition versus NADP+) [Vashishtha 2008]; glyoxylic acid (competitive inhibition versus saccharopine and uncompetitive inhibition versus NADP+) [Vashishtha 2008]; L-glutamate (exhibits noncompetitive inhibition versus NADP+ and saccharopine) [Vashishtha 2008]; L-leucine (competitive inhibition versus saccharopine and uncompetitive inhibition versus NADP+) [Vashishtha 2008]; L-ornithine (competitive inhibition versus saccharopine and uncompetitive inhibition versus NADP+) [Vashishtha 2008]; L-pipecolic acid (competitive inhibition versus saccharopine and uncompetitive inhibition versus NADP+) [Vashishtha 2008]; N-oxalylglycine (competitive inhibition versus saccharopine and uncompetitive inhibition versus NADP+) [Vashishtha 2008]; NADP+ (competitive inhibition versus NADPH, noncompetitive inhibition versus L-alpha-aminoadipate-delta-semialdehyde and L-glutamate) [Vashishtha 2008]; NADPH (inhibition is competitive versus NADP+ and noncompetitive versus saccharopine) [Vashishtha 2008]; saccharopine (exhibits noncompetitive inhibition against L-alpha-aminoadipate-delta-semialdehyde, L-glutamate, and NADPH) [Vashishtha 2008]; glyoxylate [Vashishtha 2009]; NADPH [Vashishtha 2009]
KM in Saccharomyces cerevisiae: 0.22 mM for NADP+ [Broquist 1971, Jones 1966]; 0.92 mM for saccharopine [Broquist 1971, Jones 1966]; 0.054 mM for NAD+ [Storts 1987]; 2.32 mM for L-saccharopine [Storts 1987]
Specific activity in Saccharomyces cerevisiae: 0.24 µmol/min/mg (crude extract) [Storts 1987]; 269.4 µmol/min/mg (after purification) [Storts 1987]
Function in Saccharomyces cerevisiae: physiological function (saccharopine reductase catalyzes the reductive amination of L-alpha-aminoadipate-delta-semialdehyde with L-glutamate to give saccharopine) [Vashishtha 2015]
Post-translational modification in Saccharomyces cerevisiae: no glycoprotein [Storts 1987]
Variants in Saccharomyces cerevisiae: C154S (site-directed mutagenesis) [Vashishtha 2015]; C154S/Y99F (site-directed mutagenesis) [Vashishtha 2015]; D126A (site-directed mutagenesis) [Vashishtha 2015]; D126A/C154S (site-directed mutagenesis) [Vashishtha 2015]; D126A/Y99F (site-directed mutagenesis) [Vashishtha 2015]; kinetic parameters of the mutants in the reaction direction of glutamate formation exhibit modest decreases. The pH-rate profiles obtained with all mutant enzymes decrease at low and high pH, suggesting acid and base catalytic groups are still present in all enzymes. Solvent kinetic deuterium isotope effects are all larger than those observed for wild-type enzyme [Vashishtha 2015]; Y99F (site-directed mutagenesis) [Vashishtha 2015]
Subunits in Saccharomyces cerevisiae: monomer (1 * 50000, SDS-PAGE) [Storts 1987]; comparison of enzyme structures from Saccharomyces cerevisiae and Magnoporthe grisea [Vashishtha 2015]
Molecular weight in Saccharomyces cerevisiae: 73000 Da (density gradient centrifugation) [Broquist 1971]; 50000 Da (1 * 50000, SDS-PAGE) [Storts 1987]; 67000 Da (gel filtration with Sephadex G-100) [Storts 1987]
pH optimum in Saccharomyces cerevisiae: 7 (saccharopine formation) [Broquist 1971, Jones 1966]; 10 (saccharopine degradation) [Broquist 1971, Jones 1966]; 9.5 (saccharopine degradation) [Storts 1987]; 7 [Vashishtha 2008]; 7 (formation of L-saccharopin) [Vashishtha 2015]; 9 (formation of L-glutamate) [Vashishtha 2015]
pH range in Saccharomyces cerevisiae: 5.5-7.8 (pH 5.5: about 45% of activity maximum, pH 7.8: about 35% of activity maximum) [Jones 1966]; 8.3-10.3 (about 50% of activity maximum at pH 8.3 and 10.3) [Jones 1966]; 9-10 (about 50% of activity maximum at pH 9 and 10) [Storts 1987]
Temperature optimum in Saccharomyces cerevisiae: 25 °C (assay at) [Broquist 1971]
Thermal stability in Saccharomyces cerevisiae: 34 °C (denaturation above) [Storts 1987]
Storage in Saccharomyces cerevisiae: -70°C, pH 8.0, 10 mM 2-mercaptoethanol, 5 mM EDTA [Storts 1987]
Crystal structure in Saccharomyces cerevisiae: apo form of enzyme. Protein consists of domain I, a variant of the Rossman fold and binding to NADPH, domain II with an alpha/beta structure and binding saccharopine, and domain III with all-helical fold involved in closing the active site of the enzyme once substrates are bound [Andi 2006]; analysis of the apoenzyme crystal structure determined at 1.7 A resolution [Vashishtha 2015]
Cloning in Saccharomyces cerevisiae: expressed in Escherichia coli BL21/(DE-3) RIL cells [Vashishtha 2008]; expressed in Escherichia coli [Vashishtha 2009]; recombinant expression of wild-type and mutant enzymes in Saccharomyces cerevisiae strain LYS 9 [Vashishtha 2015]
Purification in Saccharomyces cerevisiae: Ni-NTA column chromatography [Vashishtha 2008, Vashishtha 2009]
Names used in Saccharomyces cerevisiae: saccharopine dehydrogenase (L-glutamate forming) [Vashishtha 2008, Vashishtha 2009]; saccharopine reductase [Vashishtha 2008, Vashishtha 2015]; saccharopine dehydrogenase [Vashishtha 2009]

Protein in Zea mays: A0A3L6FCN0 [Arruda 2020]
Natural substrates and products in Zea mays: N6-(L-1,3-dicarboxypropyl)-L-lysine + NADP+ + H2O <=> L-glutamate + (S)-2-amino-6-oxohexanoate + NADPH + H+ (reaction of the SDH domain) [Arruda 2020]
Substrates and products in Zea mays: the bifunctional enzyme lysine-ketoglutarate reductase/saccharopine dehydrogenase (LKR/SDH) comprises a LKR domain, which condenses lysine and 2-oxoglutarate into saccharopine, and the SDH domain, that hydrolyzes saccharopine to form glutamate and alpha-aminoadipate semialdehyde, the latter of which is oxidized to alpha-aminoadipate by aminoadipate semialdehyde dehydrogenase (AASADH) [Arruda 2020]
Cofactors in Zea mays: SDH domain hydrolyzes saccharopine into alpha-aminoadipate semialdehyde and glutamate using NAD(P)+ as cofactors, see also EC 1.5.1.9 [Arruda 2020]; NADP+ [Arruda 2020]; NADPH [Arruda 2020]
Metals and ions in Zea mays: Ca2+ (activates the LKR domain activity) [Arruda 2020]; Mg2+ (activates the LKR domain activity) [Arruda 2020]
Activators (+) in Zea mays: in immature maize endosperm, the enzymatic activity of the LKR domain is activated by Ca2+, Mg2+, high salt, and osmolytes [Arruda 2020]
Function in Zea mays: evolution (the enzyme domains and activities LKR and SDH belong to a single about 120 kDa bifunctional polypeptide. In most plants, the enzyme is encoded by a single gene) [Arruda 2020]; malfunction (immature endosperms of high-lysine maize mutants, in addition to the bifunctional LKR/SDH polypeptide, also present a small proportion of an active monofunctional SDH) [Arruda 2020]; metabolism (the central enzymes of the saccharopine pathway (SACPATH) catalyze a transamination-like reaction involving the enzymes lysine-ketoglutarate reductase/saccharopine dehydrogenase (LKR/SDH) and the enzyme alpha-aminoadipate semialdehyde dehydrogenase (AASADH), pathway overview. SACPATH involves the conversion of lysine into alpha-aminoadipate by three enzymatic reactions catalyzed by the bifunctional enzyme LKR/SDH and AASADH. The LKR domain condenses lysine and alpha-ketoglutarate into saccharopine, and the SDH domain hydrolyzes saccharopine to form glutamate and alpha-aminoadipate semialdehyde, the latter of which is oxidized to alpha-aminoadipate by AASADH. The SDH domain hydrolyzes saccharopine into alpha-aminoadipate semialdehyde and glutamate using NAD(P)+ as cofactors, see also EC 1.5.1.9. Stress-induced protein hydrolysis results in increased free lysine levels. Increased lysine pool can also result from the induction of the aspartate (AK) pathway for lysine biosynthesis) [Arruda 2020]; physiological function (involvement of the SACPATH pathway in plant responses to abiotic and biotic stresses, overview. The induction of LKR activity by phosphorylation in a lysine-dependent manner implies that this enzyme is quickly activated to produce saccharopine once lysine levels start rising. The immediate increase in LKR activity stimulates increases in SDH activity, as the two activities occur within the same polypeptide. The immediate consequence of these two reaction steps is the increase in the concentration of alpha-aminoadipate semialdehyde, which would require an increase in AASADH and perhaps P5CR activities to maintain alpha-aminoadipate semialdehyde concentrations below toxic levels) [Arruda 2020]
Expression in Zea mays: up-regulated (the enzymes LKR/SDH and AASADH are co-upregulated at the transcriptional level by exogenously applied lysine in plants, animals, and bacteria) [Arruda 2020]
Localisation in Zea mays: cytosol [Arruda 2020]; in contrast to the plant enzyme, the animal LKR/SDH localizes in the mitochondria matrix [Arruda 2020]
Source tissue in Zea mays: endosperm [Arruda 2020]
Post-translational modification in Zea mays: the LKR domain but not the SDH domain is also activated by phosphorylation in a lysine-dependent manner [Arruda 2020]
Subunits in Zea mays: the enzyme domains and activities LKR and SDH belong to a single about 120 kDa bifunctional polypeptide. In plants, the LKR and SDH domains of the bifunctional polypeptide are separated from each other by an about 130 amino acid interdomain [Arruda 2020]
Names used in Zea mays: LKR/SDH [Arruda 2020]; lysine-ketoglutarate reductase/saccharopine dehydrogenase [Arruda 2020]; saccharopine dehydrogenase [Arruda 2020]; SDH [Arruda 2020]

Protein in Oryza sativa: A0A0K0K9B1 [Arruda 2020]
Natural substrates and products in Oryza sativa: N6-(L-1,3-dicarboxypropyl)-L-lysine + NADP+ + H2O <=> L-glutamate + (S)-2-amino-6-oxohexanoate + NADPH + H+ (reaction of the SDH domain) [Arruda 2020]
Substrates and products in Oryza sativa: the bifunctional enzyme lysine-ketoglutarate reductase/saccharopine dehydrogenase (LKR/SDH) comprises a LKR domain, which condenses lysine and 2-oxoglutarate into saccharopine, and the SDH domain, that hydrolyzes saccharopine to form glutamate and alpha-aminoadipate semialdehyde, the latter of which is oxidized to alpha-aminoadipate by aminoadipate semialdehyde dehydrogenase (AASADH) [Arruda 2020]
Cofactors in Oryza sativa: SDH domain hydrolyzes saccharopine into alpha-aminoadipate semialdehyde and glutamate using NAD(P)+ as cofactors, see also EC 1.5.1.9 [Arruda 2020]; NADP+ [Arruda 2020]; NADPH [Arruda 2020]
Metals and ions in Oryza sativa: Ca2+ (activates the LKR domain activity) [Arruda 2020]; Mg2+ (activates the LKR domain activity) [Arruda 2020]
Activators (+) in Oryza sativa: in immature rice endosperm, the enzymatic activity of the LKR domain is activated by Ca2+, Mg2+, high salt, and osmolytes [Arruda 2020]
Function in Oryza sativa: evolution (the enzyme domains and activities LKR and SDH belong to a single about 120 kDa bifunctional polypeptide. In most plants, the enzyme is encoded by a single gene) [Arruda 2020]; metabolism (the central enzymes of the saccharopine pathway (SACPATH) catalyze a transamination-like reaction involving the enzymes lysine-ketoglutarate reductase/saccharopine dehydrogenase (LKR/SDH) and the enzyme alpha-aminoadipate semialdehyde dehydrogenase (AASADH), pathway overview. SACPATH involves the conversion of lysine into alpha-aminoadipate by three enzymatic reactions catalyzed by the bifunctional enzyme LKR/SDH and AASADH. The LKR domain condenses lysine and alpha-ketoglutarate into saccharopine, and the SDH domain hydrolyzes saccharopine to form glutamate and alpha-aminoadipate semialdehyde, the latter of which is oxidized to alpha-aminoadipate by AASADH. The SDH domain hydrolyzes saccharopine into alpha-aminoadipate semialdehyde and glutamate using NAD(P)+ as cofactors, see also EC 1.5.1.9. Stress-induced protein hydrolysis results in increased free lysine levels. Increased lysine pool can also result from the induction of the aspartate (AK) pathway for lysine biosynthesis) [Arruda 2020]; physiological function (involvement of the SACPATH pathway in plant responses to abiotic and biotic stresses, overview. The induction of LKR activity by phosphorylation in a lysine-dependent manner implies that this enzyme is quickly activated to produce saccharopine once lysine levels start rising. The immediate increase in LKR activity stimulates increases in SDH activity, as the two activities occur within the same polypeptide. The immediate consequence of these two reaction steps is the increase in the concentration of alpha-aminoadipate semialdehyde, which would require an increase in AASADH and perhaps P5CR activities to maintain alpha-aminoadipate semialdehyde concentrations below toxic levels) [Arruda 2020]
Expression in Oryza sativa: up-regulated (the enzymes LKR/SDH and AASADH are co-upregulated at the transcriptional level by exogenously applied lysine in plants, animals, and bacteria) [Arruda 2020]
Localisation in Oryza sativa: cytosol [Arruda 2020]; in contrast to the plant enzyme, the animal LKR/SDH localizes in the mitochondria matrix [Arruda 2020]
Source tissue in Oryza sativa: endosperm [Arruda 2020]
Post-translational modification in Oryza sativa: the LKR domain but not the SDH domain is also activated by phosphorylation in a lysine-dependent manner [Arruda 2020]
Subunits in Oryza sativa: the enzyme domains and activities LKR and SDH belong to a single about 120 kDa bifunctional polypeptide. In plants, the LKR and SDH domains of the bifunctional polypeptide are separated from each other by an about 130 amino acid interdomain [Arruda 2020]
Names used in Oryza sativa: LKR/SDH [Arruda 2020]; lysine-ketoglutarate reductase/saccharopine dehydrogenase [Arruda 2020]; saccharopine dehydrogenase [Arruda 2020]; SDH [Arruda 2020]

Protein in Agaricus bisporus: D7GL19 (strain Sylvan A15 commercially cultured in China) [Xi 2020]
Natural substrates and products in Agaricus bisporus: N6-(L-1,3-dicarboxypropyl)-L-lysine + NADP+ + H2O <=> L-glutamate + (S)-2-amino-6-oxohexanoate + NADPH + H+ [Xi 2020]
Cofactors in Agaricus bisporus: NADP+ [Xi 2020]; NADPH [Xi 2020]
Function in Agaricus bisporus: evolution (after the appearance of the Spe-Sdh gene, the association of the Spe and Sdh genes remained throughout evolution, phylogenetic analysis. The linker region between Spe and Sdh (approximately 60 nucleotides) may have evolved specifically in Basidiomycota to regulate Basidiomycotaspecific processes) [Xi 2020]; physiological function (enzyme nSpe-Sdh is a bifunctional, chimeric enzyme. SPESDH is involved in Agaricus bisporus postharvest development and is tissue-specially upregulated in cap tissues) [Xi 2020]
Expression in Agaricus bisporus: down-regulated (once the protecting veil is broken during storage, the expression levels decrease to an initial storage level and remain relatively constant until the end of the storage, indicating the possible involvement of nSpe-Sdh in postharvest mushroom development) [Xi 2020]; up-regulated (the expression of nSPE-SDH mRNA and protein are both significantly upregulated with the cap expansion of Agaricus bisporus during storage. The up-regulation of the expression of nSPE-SDH mRNA and protein was both tissue especially in cap tissues) [Xi 2020]
Source tissue in Agaricus bisporus: fruit body [Xi 2020]; fruit capsule [Xi 2020]; gill [Xi 2020]; developmental stage and tissue specific expression analysis, overview [Xi 2020]; stipe [Xi 2020]
Subunits in Agaricus bisporus: x * 83630, sequence calculation, x * 84000, recombinant His-tagged enzyme, SDS-PAGE [Xi 2020]; the nSpe-Sdh gene contains a Spermidine_synt_N InterPro domain (IPR035246) at its N-terminal region, existence of a linker region (approximately 60 nucleotides) between Spe and Sdh in Agaricus bisporus [Xi 2020]
pI in Agaricus bisporus: 5.76 (sequence calculation) [Xi 2020]
Cloning in Agaricus bisporus: gene nSpe-Sdh, encoding a chimeric bifunctional gene with a single transcript that also encodes saccharopine dehydrogenase (SDH), DNA and amino acid sequence determination and analysis, sequence comparison, phylogenetic analysis, quantitative real-time PCR expression analysis, recombinant expression of His-tagged enzyme in Escherichia coli strain BL21 [Xi 2020]
Purification in Agaricus bisporus: recombinant His-tagged enzyme from Escherichia coli strain BL21 by nickel affinity chromatography to over 85% purity [Xi 2020]
Names used in Agaricus bisporus: nSpe-Sdh [Xi 2020]; saccharopine dehydrogenase [Xi 2020]; SDH [Xi 2020]; spermidine synthase-saccharopine dehydrogenase [Xi 2020]

Protein in Arabidopsis thaliana: LKR/SDH (Q9SMZ4) [Arruda 2020]
Natural substrates and products in Arabidopsis thaliana: N6-(L-1,3-dicarboxypropyl)-L-lysine + NADP+ + H2O <=> L-glutamate + (S)-2-amino-6-oxohexanoate + NADPH + H+ (reaction of the SDH domain) [Arruda 2020]
Substrates and products in Arabidopsis thaliana: the bifunctional enzyme lysine-ketoglutarate reductase/saccharopine dehydrogenase (LKR/SDH) comprises a LKR domain, which condenses lysine and 2-oxoglutarate into saccharopine, and the SDH domain, that hydrolyzes saccharopine to form glutamate and alpha-aminoadipate semialdehyde, the latter of which is oxidized to alpha-aminoadipate by aminoadipate semialdehyde dehydrogenase (AASADH) [Arruda 2020]
Cofactors in Arabidopsis thaliana: SDH domain hydrolyzes saccharopine into alpha-aminoadipate semialdehyde and glutamate using NAD(P)+ as cofactors, see also EC 1.5.1.9 [Arruda 2020]; NADP+ [Arruda 2020]; NADPH [Arruda 2020]
Function in Arabidopsis thaliana: evolution (the enzyme domains and activities LKR and SDH belong to a single about 120 kDa bifunctional polypeptide. In most plants, the enzyme is encoded by a single gene) [Arruda 2020]; metabolism (the central enzymes of the saccharopine pathway (SACPATH) catalyze a transamination-like reaction involving the enzymes lysine-ketoglutarate reductase/saccharopine dehydrogenase (LKR/SDH) and the enzyme alpha-aminoadipate semialdehyde dehydrogenase (AASADH), pathway overview. SACPATH involves the conversion of lysine into alpha-aminoadipate by three enzymatic reactions catalyzed by the bifunctional enzyme LKR/SDH and AASADH. The LKR domain condenses lysine and alpha-ketoglutarate into saccharopine, and the SDH domain hydrolyzes saccharopine to form glutamate and alpha-aminoadipate semialdehyde, the latter of which is oxidized to alpha-aminoadipate by AASADH. The SDH domain hydrolyzes saccharopine into alpha-aminoadipate semialdehyde and glutamate using NAD(P)+ as cofactors, see also EC 1.5.1.9. Stress-induced protein hydrolysis results in increased free lysine levels. Increased lysine pool can also result from the induction of the aspartate (AK) pathway for lysine biosynthesis) [Arruda 2020]; physiological function (involvement of the SACPATH pathway in plant responses to abiotic and biotic stresses, overview. The induction of LKR activity by phosphorylation in a lysine-dependent manner implies that this enzyme is quickly activated to produce saccharopine once lysine levels start rising. The immediate increase in LKR activity stimulates increases in SDH activity, as the two activities occur within the same polypeptide. The immediate consequence of these two reaction steps is the increase in the concentration of alpha-aminoadipate semialdehyde, which would require an increase in AASADH and perhaps P5CR activities to maintain alpha-aminoadipate semialdehyde concentrations below toxic levels) [Arruda 2020]
Expression in Arabidopsis thaliana: up-regulated (the enzymes LKR/SDH and AASADH are co-upregulated at the transcriptional level by exogenously applied lysine in plants, animals, and bacteria) [Arruda 2020]
Localisation in Arabidopsis thaliana: cytosol [Arruda 2020]; mitochondrial matrix (in Arabidopsis, a monofunctional SDH probably produced from the same gene encoding the bifunctional enzyme localizes in the mitochondria) [Arruda 2020]; in contrast to the plant enzyme, the animal LKR/SDH localizes in the mitochondria matrix. Monofunctional SDH has also been found in animals and in Arabidopsis thaliana [Arruda 2020]
Source tissue in Arabidopsis thaliana: endosperm [Arruda 2020]
Subunits in Arabidopsis thaliana: the enzyme domains and activities LKR and SDH belong to a single about 120 kDa bifunctional polypeptide. In plants, the LKR and SDH domains of the bifunctional polypeptide are separated from each other by an about 130 amino acid interdomain [Arruda 2020]
Names used in Arabidopsis thaliana: LKR/SDH [Arruda 2020]; lysine-ketoglutarate reductase/saccharopine dehydrogenase [Arruda 2020]; saccharopine dehydrogenase [Arruda 2020]; SDH [Arruda 2020]

Protein in Brassica napus: Q9FVF4 [Arruda 2020]
Natural substrates and products in Brassica napus: N6-(L-1,3-dicarboxypropyl)-L-lysine + NADP+ + H2O <=> L-glutamate + (S)-2-amino-6-oxohexanoate + NADPH + H+ (reaction of the SDH domain) [Arruda 2020]
Substrates and products in Brassica napus: the bifunctional enzyme lysine-ketoglutarate reductase/saccharopine dehydrogenase (LKR/SDH) comprises a LKR domain, which condenses lysine and 2-oxoglutarate into saccharopine, and the SDH domain, that hydrolyzes saccharopine to form glutamate and alpha-aminoadipate semialdehyde, the latter of which is oxidized to alpha-aminoadipate by aminoadipate semialdehyde dehydrogenase (AASADH) [Arruda 2020]
Cofactors in Brassica napus: SDH domain hydrolyzes saccharopine into alpha-aminoadipate semialdehyde and glutamate using NAD(P)+ as cofactors, see also EC 1.5.1.9 [Arruda 2020]; NADP+ [Arruda 2020]; NADPH [Arruda 2020]
Function in Brassica napus: evolution (the enzyme domains and activities LKR and SDH belong to a single about 120 kDa bifunctional polypeptide. In most plants, the enzyme is encoded by a single gene) [Arruda 2020]; metabolism (the central enzymes of the saccharopine pathway (SACPATH) catalyze a transamination-like reaction involving the enzymes lysine-ketoglutarate reductase/saccharopine dehydrogenase (LKR/SDH) and the enzyme alpha-aminoadipate semialdehyde dehydrogenase (AASADH), pathway overview. SACPATH involves the conversion of lysine into alpha-aminoadipate by three enzymatic reactions catalyzed by the bifunctional enzyme LKR/SDH and AASADH. The LKR domain condenses lysine and alpha-ketoglutarate into saccharopine, and the SDH domain hydrolyzes saccharopine to form glutamate and alpha-aminoadipate semialdehyde, the latter of which is oxidized to alpha-aminoadipate by AASADH. The SDH domain hydrolyzes saccharopine into alpha-aminoadipate semialdehyde and glutamate using NAD(P)+ as cofactors, see also EC 1.5.1.9. Stress-induced protein hydrolysis results in increased free lysine levels. Increased lysine pool can also result from the induction of the aspartate (AK) pathway for lysine biosynthesis) [Arruda 2020]; physiological function (involvement of the SACPATH pathway in plant responses to abiotic and biotic stresses, overview. The induction of LKR activity by phosphorylation in a lysine-dependent manner implies that this enzyme is quickly activated to produce saccharopine once lysine levels start rising. The immediate increase in LKR activity stimulates increases in SDH activity, as the two activities occur within the same polypeptide. The immediate consequence of these two reaction steps is the increase in the concentration of alpha-aminoadipate semialdehyde, which would require an increase in AASADH and perhaps P5CR activities to maintain alpha-aminoadipate semialdehyde concentrations below toxic levels) [Arruda 2020]
Expression in Brassica napus: up-regulated (the enzymes LKR/SDH and AASADH are co-upregulated at the transcriptional level by exogenously applied lysine in plants, animals, and bacteria. Hyperosmotic treatment of rapeseed leaf disks induces an increase in LKR/SDH transcript abundance and enzymatic activity, which correlates with decreased levels of free lysine and increased levels of pipecolate. The LKR/SDH activity and pipecolate concentration decrease with the return of the leaf disks to hypoosmotic conditions) [Arruda 2020]
Localisation in Brassica napus: cytosol [Arruda 2020]; in contrast to the plant enzyme, the animal LKR/SDH localizes in the mitochondria matrix [Arruda 2020]
Source tissue in Brassica napus: endosperm [Arruda 2020]; leaf [Arruda 2020]
Subunits in Brassica napus: the enzyme domains and activities LKR and SDH belong to a single about 120 kDa bifunctional polypeptide. In plants, the LKR and SDH domains of the bifunctional polypeptide are separated from each other by an about 130 amino acid interdomain [Arruda 2020]
Names used in Brassica napus: LKR/SDH [Arruda 2020]; lysine-ketoglutarate reductase/saccharopine dehydrogenase [Arruda 2020]; saccharopine dehydrogenase [Arruda 2020]; SDH [Arruda 2020]

Protein in Homo sapiens: AASS (Q9UDR5) [Arruda 2020]
Natural substrates and products in Homo sapiens: N6-(L-1,3-dicarboxypropyl)-L-lysine + NADP+ + H2O <=> L-glutamate + (S)-2-amino-6-oxohexanoate + NADPH + H+ (reaction of the SDH domain) [Arruda 2020]
Substrates and products in Homo sapiens: the bifunctional enzyme lysine-ketoglutarate reductase/saccharopine dehydrogenase (LKR/SDH) comprises a LKR domain, which condenses lysine and 2-oxoglutarate into saccharopine, and the SDH domain, that hydrolyzes saccharopine to form glutamate and alpha-aminoadipate semialdehyde, the latter of which is oxidized to alpha-aminoadipate by aminoadipate semialdehyde dehydrogenase (AASADH) [Arruda 2020]
Cofactors in Homo sapiens: SDH domain hydrolyzes saccharopine into alpha-aminoadipate semialdehyde and glutamate using NAD(P)+ as cofactors, see also EC 1.5.1.9 [Arruda 2020]; NADP+ [Arruda 2020]; NADPH [Arruda 2020]
Function in Homo sapiens: evolution (the enzyme domains and activities LKR and SDH belong to a single about 120 kDa bifunctional polypeptide) [Arruda 2020]; metabolism (the central enzymes of the saccharopine pathway (SACPATH) catalyze a transamination-like reaction involving the enzymes lysine-ketoglutarate reductase/saccharopine dehydrogenase (LKR/SDH) and the enzyme alpha-aminoadipate semialdehyde dehydrogenase (AASADH), pathway overview. SACPATH involves the conversion of lysine into alpha-aminoadipate by three enzymatic reactions catalyzed by the bifunctional enzyme LKR/SDH and AASADH. The LKR domain condenses lysine and alpha-ketoglutarate into saccharopine, and the SDH domain hydrolyzes saccharopine to form glutamate and alpha-aminoadipate semialdehyde, the latter of which is oxidized to alpha-aminoadipate by AASADH. The SDH domain hydrolyzes saccharopine into alpha-aminoadipate semialdehyde and glutamate using NAD(P)+ as cofactors, see also EC 1.5.1.10. Stress-induced protein hydrolysis results in increased free lysine levels. Increased lysine pool can also result from the induction of the aspartate (AK) pathway for lysine biosynthesis) [Arruda 2020]
Expression in Homo sapiens: up-regulated (the enzymes LKR/SDH and AASADH are co-upregulated at the transcriptional level by exogenously applied lysine in plants, animals, and bacteria) [Arruda 2020]
Localisation in Homo sapiens: mitochondrial matrix [Arruda 2020]; in contrast to the plant enzyme, the animal LKR/SDH localizes in the mitochondria matrix. Monofunctional SDH has also been found in animals and in Arabidopsis thaliana [Arruda 2020]
Subunits in Homo sapiens: the enzyme domains and activities LKR and SDH belong to a single about 120 kDa bifunctional polypeptide [Arruda 2020]
Names used in Homo sapiens: ASS [Arruda 2020]; LKR/SDH [Arruda 2020]; lysine-ketoglutarate reductase/saccharopine dehydrogenase [Arruda 2020]; saccharopine dehydrogenase [Arruda 2020]; SDH [Arruda 2020]

References:
[Broquist 1971] Broquist, H.P. Aminoadipic semialdehyde-glutamate reductase (1971), Methods Enzymol., 17B, 121-124.
[Jones 1966] Jones, E.E.; Broquist, H.P. Saccharopine, an intermediate of the aminoadipic acid pathway of lysine biosynthesis. 3. Aminoadipic semialdehyde-glutamate reductase (1966), J. Biol. Chem., 241, 3430-3434.
[Storts 1987] Storts, D.R.; Bhattacharjee, J.K. Purification and properties of saccharopine dehydrogenase (glutamate forming) in the Saccharomyces cerevisiae lysine biosynthetic pathway (1987), J. Bacteriol., 169, 416-418.
[Andi 2006] Andi, B.; Cook, P.F.; West, A.H. Crystal structure of the his-tagged saccharopine reductase from Saccharomyces cerevisiae at 1.7-A resolution (2006), Cell Biochem. Biophys., 46, 17-26.
[Vashishtha 2008] Vashishtha, A.K.; West, A.H.; Cook, P.F. Overall kinetic mechanism of saccharopine dehydrogenase (L-glutamate forming) from Saccharomyces cerevisiae (2008), Biochemistry, 47, 5417-5423.
[Vashishtha 2009] Vashishtha, A.K.; West, A.H.; Cook, P.F. Chemical mechanism of saccharopine reductase from Saccharomyces cerevisiae (2009), Biochemistry, 48, 5899-5907.
[Vashishtha 2015] Vashishtha, A.K.; West, A.H.; Cook, P.F. Probing the chemical mechanism of saccharopine reductase from Saccharomyces cerevisiae using site-directed mutagenesis (2015), Arch. Biochem. Biophys., 584, 98-106 .
[Arruda 2020] Arruda, P.; Barreto, P. Lysine catabolism through the saccharopine pathway enzymes and intermediates involved in plant responses to abiotic and biotic stress (2020), Front. Plant Sci., 11, 587 .
[Xi 2020] Xi, Z.; Yang, K.; Sheng, J.; Zhang, X.; Guo, J.; Meng, D. Novel chimeric spermidine synthase-saccharopine dehydrogenase gene with a possible role in postharvest development of the button mushroom (Agaricus bisporus) (2020), J. Hortic. Sci. Biotechnol., 95, 712-721 .